UDP-N-acetyl-D-galactosamine biosynthesis I (MetaCyc pathway; reactions matched in BKMS-react)

- UDP-glucose 4-epimerase (EC 5.1.3.2) [Homo sapiens GALE; Mus musculus Gale; Saccharomyces cerevisiae S288C GAL10; Escherichia coli K-12 galE; Arabidopsis thaliana UGE1, UGE2, UGE3, UGE4, UGE5; Bacillus subtilis subsp. subtilis str. 168 galE]; UDP-N-acetylglucosamine 4-epimerase (EC 5.1.3.7) [Homo sapiens GALE; Mus musculus Gale; Bacillus subtilis subsp. subtilis str. 168 galE]: UDP-N-acetyl-alpha-D-glucosamine = UDP-N-acetyl-alpha-D-galactosamine
   note: natural substrates
   ids: KEGG R00418; MetaCyc UDP-N-ACETYLGLUCOSAMINE-4-EPIMERASE-RXN; SABIO-RK 873,9890; BRENDA BR201
Gene names in square brackets are Swiss-Prot proteins with that EC number.